6-Sulfo-alpha-D-glucosyl-1,6-alpha-D-glucosyl-1,6-alpha-D-glucosyl-1,3-1-O-alkyl-2-O-acylglycerol
KEGG compound C04920

Properties
  Formula: C22H36O22SR2

Reactions
  3'-Phosphoadenylyl sulfate + alpha-D-Glucosyl-1,6-alpha-D-glucosyl-1,6-alpha-D-glucosyl-1,3-1-O-alkyl-2-O-acylglycerol <=> Adenosine 3',5'-bisphosphate + 6-Sulfo-alpha-D-glucosyl-1,6-alpha-D-glucosyl-1,6-alpha-D-glucosyl-1,3-1-O-alkyl-2-O-acylglycerol (R04643, EC 2.8.2.19)

Classification
  Lipids > GL  Glycerolipids > GL05 Glycosyldiradylglycerols > GL0502 Glycosylalkylacylglycerols

Comment
  Generic compound in reaction hierarchy

Cross-references
  PubChem: 7467
  ChEBI: 17139
